EC 3.2.1.86: 6-phospho-beta-glucosidase (BRENDA) (part 1 of 2)
Reaction: 6-phospho-beta-D-glucosyl-(1->4)-D-glucose + H2O = D-glucose + D-glucose 6-phosphate
Class: Hydrolases > Glycosylases > Glycosidases, i.e. enzymes that hydrolyse O- and S-glycosyl compounds
Synonyms: More, phospho-beta-glucosidase A, phospho-beta-glucosidase, phosphocellobiase, BglA, Cellobiose-6-phosphate hydrolase, phospho-alpha-glucosidase, 6-phospho-alpha-glucosidase, BglT, AscB protein, 6-phospho-beta-glucosidase, P-beta-glc, PalH, CelD, bglD, Gan1D, LacG1, LacG2, SPy1599, Pbgl25-217, BglA-2, BglA3, SPD_0247, bgl-2
KEGG pathways: Glycolysis / Gluconeogenesis; Starch and sucrose metabolism

Protein in Escherichia coli: K-12 [Schnetz 1987, Wilson 1974, Prasad 1973]; chbF (P17411) [Thompson 1999]; bglA (Q46829) [Zangoui 2015]
Natural substrates and products in Escherichia coli: 6-phospho-beta-D-glucosyl-(1->4)-D-glucose + H2O -> D-glucose + D-glucose 6-phosphate [Zangoui 2015]
Substrates and products in Escherichia coli: arbutin 6-phosphate + H2O -> hydroquinone + D-glucose 6-phosphate [Schnetz 1987, Prasad 1973, Thompson 1999]; salicin 6-phosphate + H2O -> 2-hydroxymethylphenol + D-glucose 6-phosphate (isoenzyme B) [Schnetz 1987, Wilson 1974, Prasad 1973]; 2-nitrophenyl beta-D-galactoside 6-phosphate + H2O -> 2-nitrophenol + beta-D-galactose 6-phosphate [Wilson 1974]; 4-nitrothiophenyl beta-D-glucoside 6-phosphate + H2O -> 4-nitrothiophenol + beta-D-glucose 6-phosphate [Wilson 1974]; methyl beta-glucoside 6-phosphate + H2O -> ? [Wilson 1974, Thompson 1999]; o-nitrophenyl-beta-D-galactopyranoside 6-phosphate + H2O -> o-nitrophenol + D-galactose 6-phosphate [Wilson 1974]; p-nitrophenyl-beta-D-glucopyranoside 6-phosphate + H2O -> p-nitrophenol + D-glucopyranose 6-phosphate (isoenzyme B) [Wilson 1974]; p-nitrothiophenyl beta-glucoside 6-phosphate + H2O -> ? [Wilson 1974]; phenyl beta-D-glucoside 6-phosphate + H2O -> phenol + glucose 6-phosphate [Wilson 1974]; p-nitrophenyl-beta-D-glucopyranoside 6-phosphate + H2O -> p-nitrophenol + D-glucopyranose 6-phosphate [Prasad 1973, Thompson 1999]; 4-methyl-2-oxo-2H-chromen-7-yl 6-O-phosphono-beta-D-glucopyranoside + H2O -> ? [Thompson 1999]; 4-nitrophenyl beta-D-glucopyranoside 6-phosphate + H2O -> 4-nitrophenol + beta-D-glucopyranose 6-phosphate [Thompson 1999]; cellobiose 6-phosphate + H2O -> D-glucose 6-phosphate + D-glucose [Thompson 1999]; gentiobiose 6-phosphate + H2O -> D-glucose 6-phosphate + D-glucose [Thompson 1999]; salicin 6-phosphate + H2O -> 2-hydroxymethylphenol + D-glucose 6-phosphate [Thompson 1999]; arbutin + H2O -> ? [Zangoui 2015]; esculin + H2O -> ? [Zangoui 2015]; salicin + H2O -> ? [Zangoui 2015]
Inhibitors (-) in Escherichia coli: 2'-AMP [Wilson 1974]; 3',5'-AMP [Wilson 1974]; 3'-AMP [Wilson 1974]; AMP [Wilson 1974]; ATP [Wilson 1974]; CMP [Wilson 1974]; DL-alpha-glycerol-phosphate [Wilson 1974]; fructose-1,6-diphosphate [Wilson 1974]; NADH [Wilson 1974]; phosphoenolpyruvate [Wilson 1974]
KM in Escherichia coli: 0.11 mM for 4-nitrothiophenyl beta-D-glucoside 6-phosphate (isoenzyme B) [Wilson 1974]; 0.18 mM for p-nitrophenyl-beta-D-glucopyranoside 6-phosphate (isoenzyme B) [Wilson 1974]; 0.19 mM for methyl beta-D-glucoside 6-phosphate (isoenzyme B) [Wilson 1974]; 0.25 mM for 2-nitrophenyl beta-D-galactoside 6-phosphate (isoenzyme B) [Wilson 1974]; 0.28 mM for methyl beta-D-glucoside 6-phosphate (isoenzyme A) [Wilson 1974]; 0.33 mM for p-nitrophenyl-D-beta-D-glucopyranoside 6-phosphate (isoenzyme A) [Wilson 1974]; 0.46 mM for phenyl beta-D-glucoside 6-phosphate (isoenzyme B) [Wilson 1974]; 0.51 mM for Salicin 6-phosphate (isoenzyme B) [Wilson 1974]; 0.6 mM for phenyl beta-D-glucoside 6-phosphate (isoenzyme A) [Wilson 1974]; 0.3 mM for 4-methyl-2-oxo-2H-chromen-7-yl 6-O-phosphono-beta-D-glucopyranoside [Thompson 1999]; 0.35 mM for arbutin 6-phosphate [Thompson 1999]; 0.44 mM for Salicin 6-phosphate [Thompson 1999]; 0.44 mM for 4-nitrophenyl beta-D-glucopyranoside 6-phosphate [Thompson 1999]; 1.3 mM for cellobiose 6-phosphate [Thompson 1999]; 2.22 mM for methyl beta-D-glucoside 6-phosphate [Thompson 1999]; 12.5 mM for 6-O-(6-O-phosphono-beta-D-glucopyranosyl)-beta-D-glucopyranose [Thompson 1999]
Specific activity in Escherichia coli: 85 µmol/min/mg [Wilson 1974]
Variants in Escherichia coli: C195G (the mutant shows significantly enhanced activity towards salicin compared to the wild type enzyme) [Zangoui 2015]
Subunits in Escherichia coli: dimer (homodimer, 2 * 68000 isoenzyme A, 2 * 65000 isoenzyme B, SDS-PAGE) [Wilson 1974]; tetramer (4 * 50000) [Thompson 1999]
Molecular weight in Escherichia coli: 65000 Da (isoenzyme B, SDS-PAGE) [Wilson 1974]; 68000 Da (isoenzyme A, SDS-PAGE) [Wilson 1974]; 132000 Da (isoenzyme B, molecular sieve chromatography together with sedimentation velocity measurement) [Wilson 1974]; 142000 Da (isoenzyme A, molecular sieve chromatography together with sedimentation velocity measurement) [Wilson 1974]; 21000 Da (gel filtration) [Thompson 1999]; 50000 Da (SDS-PAGE) [Thompson 1999]
pH optimum in Escherichia coli: 6.3 (isoenzyme A, p-nitrophenyl beta-D-glucospyranoside) [Wilson 1974]; 7-9 (isoenzyme B, p-nitrophenyl beta-D-glucospyranoside) [Wilson 1974]
pH range in Escherichia coli: 4-10 [Wilson 1974]
Temperature optimum in Escherichia coli: 34-38 °C [Thompson 1999]
pH stability in Escherichia coli: 4-10 (for more than 1 h) [Wilson 1974]
Thermal stability in Escherichia coli: 10-28 °C (isoenzyme B) [Wilson 1974]; 25-45 °C (isoenzyme A) [Wilson 1974]
Storage in Escherichia coli: isoenzyme A, 4°C, 1 year, sterile starting buffer, 0% loss in activity [Wilson 1974]; isoenzyme B, -20°C, 2 months, sterile starting buffer, 50% loss of activity [Wilson 1974]
Purification in Escherichia coli: 63 fold [Wilson 1974]
Names used in Escherichia coli: BglA [Zangoui 2015]; phospho-beta-glucosidase A [Zangoui 2015]

Protein in Streptococcus pneumoniae: bglA-2 (A0A0H2UP35) (gene SP_0578 or bglA-2) [Yu 2013]; studied in [Terra 2016]
Reaction and mechanism in Streptococcus pneumoniae: 6-phospho-beta-D-glucosyl-(1->4)-D-glucose + H2O = D-glucose + D-glucose 6-phosphate (active site structure and double displacement mechanism, overview) [Yu 2013]
Natural substrates and products in Streptococcus pneumoniae: cellobiose 6-phosphate + H2O -> beta-D-glucose + glucose 6-phosphate [Yu 2013]; 4-nitrophenyl 6-phospho-beta-glucoside + H2O -> 4-nitrophenol + D-glucose 6-phosphate [Terra 2016]; no activity with 2-nitrophenyl beta-D-galactopyranoside, 4-methylumbelliferyl N-acetyl-alpha-D-glucosaminide, 4-methylumbelliferyl beta-D-glucopyranoside, 4-methylumbelliferyl alpha-D-glucopyranoside, 2-nitrophenyl alpha-D-galactopyranoside, 4-nitrophenyl alpha-D-glucoside 6-phosphate, 4-nitrophenyl alpha-D-mannoside 6-phosphate, and 4-nitrophenyl alpha-D-galactoside 6-phosphate [Terra 2016]
Substrates and products in Streptococcus pneumoniae: 4-nitrophenyl beta-D-glucopyranoside 6-phosphate + H2O -> 4-nitrophenol + beta-D-glucose 6-phosphate [Yu 2013]; no activity with beta-(1,4)-thiocellobiose 6-phosphate [Yu 2013]
KM in Streptococcus pneumoniae: 0.478 mM for 4-nitrophenyl-beta-D-glucopyranoside 6-phosphate (pH 7.5, 37°C, recombinant His-tagged wild-type enzyme) [Yu 2013]; 0.512 mM for 4-nitrophenyl-beta-D-glucopyranoside 6-phosphate (pH 7.5, 37°C, recombinant His-tagged mutant M423A) [Yu 2013]; 0.598 mM for 4-nitrophenyl-beta-D-glucopyranoside 6-phosphate (pH 7.5, 37°C, recombinant His-tagged mutant Y126F) [Yu 2013]; 1.135 mM for cellobiose 6-phosphate (pH 7.5, 37°C, recombinant His-tagged wild-type enzyme) [Yu 2013]; 1.32 mM for cellobiose 6-phosphate (pH 7.5, 37°C, recombinant His-tagged mutant M423A) [Yu 2013]; 1.515 mM for cellobiose 6-phosphate (pH 7.5, 37°C, recombinant His-tagged mutant Y126F) [Yu 2013]; 1.416 mM for 4-nitrophenyl 6-phospho-beta-glucoside (at pH 7.5 and 37°C) [Terra 2016]
kcat in Streptococcus pneumoniae: 138 s-1 for cellobiose 6-phosphate (pH 7.5, 37°C, recombinant His-tagged mutant Y126F) [Yu 2013]; 145 s-1 for cellobiose 6-phosphate (pH 7.5, 37°C, recombinant His-tagged mutant M423A) [Yu 2013]; 146 s-1 for 4-nitrophenyl-beta-D-glucopyranoside 6-phosphate (pH 7.5, 37°C, recombinant His-tagged mutant Y126F) [Yu 2013]; 168 s-1 for 4-nitrophenyl-beta-D-glucopyranoside 6-phosphate (pH 7.5, 37°C, recombinant His-tagged mutant M423A) [Yu 2013]; 170 s-1 for cellobiose 6-phosphate (pH 7.5, 37°C, recombinant His-tagged wild-type enzyme) [Yu 2013]; 195 s-1 for 4-nitrophenyl-beta-D-glucopyranoside 6-phosphate (pH 7.5, 37°C, recombinant His-tagged wild-type enzyme) [Yu 2013]
kcat/KM in Streptococcus pneumoniae: 90 mM-1 s-1 for cellobiose 6-phosphate (pH 7.5, 37°C, recombinant His-tagged mutant Y126F) [Yu 2013]; 110 mM-1 s-1 for cellobiose 6-phosphate (pH 7.5, 37°C, recombinant His-tagged mutant M423A) [Yu 2013]; 150 mM-1 s-1 for cellobiose 6-phosphate (pH 7.5, 37°C, recombinant His-tagged wild-type enzyme) [Yu 2013]; 240 mM-1 s-1 for 4-nitrophenyl-beta-D-glucopyranoside 6-phosphate (pH 7.5, 37°C, recombinant His-tagged mutant Y126F) [Yu 2013]; 330 mM-1 s-1 for 4-nitrophenyl-beta-D-glucopyranoside 6-phosphate (pH 7.5, 37°C, recombinant His-tagged mutant M423A) [Yu 2013]; 410 mM-1 s-1 for 4-nitrophenyl-beta-D-glucopyranoside 6-phosphate (pH 7.5, 37°C, recombinant His-tagged wild-type enzyme) [Yu 2013]
Specific activity in Streptococcus pneumoniae: 3.37 µmol/min/mg (at pH 7.5 and 37°C) [Terra 2016]
Function in Streptococcus pneumoniae: evolution (the enzyme belongs to the glycosyl hydrolase family 1, GH1. Members of the GH-1 family share a common catalytic mechanism and exhibit similar structural folds, including a (beta/alpha)8 TIM-barrel) [Yu 2013]; the overall structure of enzyme BglA-2 adopts a typical (beta/alpha)8 TIM-barrel, with the active site located at the center of the convex surface of the beta-barrel. Residues Tyr126, Tyr303, and Trp338, at subsite +1 of BglA-2 determine substrate specificity with respect to 1,4-linked 6-phospho-beta-glucosides. Residues Ser424, Lys430, and Tyr432 of BglA-2 play important roles in the hydrolytic selectivity toward phosphorylated rather than non-phosphorylated compounds, comparative structural analysis. Tryptophan versus a methionine/alanine residue at subsite -1 may contribute to the catalytic and substrate selectivity with respect to structurally similar 6-phospho-beta-galactosidases and 6-phospho-beta-glucosidases assigned to the GH-1 family [Yu 2013]; malfunction (an enzyme deletion mutant shows reduced 6-phospho-glucosidase activity and is attenuated in growth on cellobiose and hyaluronic acid compared to the growth of wild type. Mutant-infected mice survive significantly longer than the wild-type-infected cohort, and the colony counts of the mutant are lower than those of the wild type in the lungs. The enzyme deletion mutant is also severely impaired in attachment to an abiotic surface) [Terra 2016]
Localisation in Streptococcus pneumoniae: membrane [Terra 2016]
Variants in Streptococcus pneumoniae: E171A (site-directed mutagenesis, inactive mutant) [Yu 2013]; E171Q (site-directed mutagenesis, inactive mutant) [Yu 2013]; E364A (site-directed mutagenesis, inactive mutant) [Yu 2013]; E364Q (site-directed mutagenesis, inactive mutant) [Yu 2013]; K430A (site-directed mutagenesis, inactive mutant) [Yu 2013]; M423A (site-directed mutagenesis, the mutant shows reduced activity compared to the wild-type enzyme) [Yu 2013]; S424A (site-directed mutagenesis, inactive mutant) [Yu 2013]; W338A (site-directed mutagenesis, inactive mutant) [Yu 2013]; Y126A (site-directed mutagenesis, inactive mutant) [Yu 2013]; Y126F (site-directed mutagenesis, the mutant shows reduced activity compared to the wild-type enzyme) [Yu 2013]; Y303A (site-directed mutagenesis, inactive mutant) [Yu 2013]; Y303F (site-directed mutagenesis, inactive mutant) [Yu 2013]; Y432F (site-directed mutagenesis, inactive mutant) [Yu 2013]
Subunits in Streptococcus pneumoniae: x * 53200, calculated from amino acid sequence [Terra 2016]; x * 53000-55000, SDS-PAGE [Terra 2016]
pH optimum in Streptococcus pneumoniae: 7.5 (assay at) [Yu 2013]
Temperature optimum in Streptococcus pneumoniae: 37 °C (assay at) [Yu 2013]
Crystal structure in Streptococcus pneumoniae: purified recombinant enzyme in apoform or complexed with thiocellobiose 6-phosphate, sitting drop vapour diffusion method, mixing of 0.001 ml of 10 mg/ml protein in 20 mM Tris-Cl, pH 8.0, 100 mM NaCl with 0.001 ml of reservoir solution containing 15% PEG 5000MME, and 0.1 M sodium citrate, pH 5.6, 16°C, X-ray diffraction structure determination and analysis at 2.0-2.4 A resolution, molecular replacement method [Yu 2013]
Cloning in Streptococcus pneumoniae: gene SP_0578 or bglA-2, recombinant expression of His-tagged wild-type and mutant enzymes in Escherichia coli strain BL21(DE3) [Yu 2013]; expressed in Escherichia coli BL21(DE3) cells [Terra 2016]
Purification in Streptococcus pneumoniae: recombinant tagged wild-type and mutant enzymes from Escherichia coli strain BL21(DE3) by nickel affinity chromatography, gel filtration, and ultrafiltration [Yu 2013]; immobilized metal affinity chromatography [Terra 2016]
Names used in Streptococcus pneumoniae: BglA-2 [Yu 2013]; BglA3 [Terra 2016]; phospho-beta-glucosidase [Terra 2016]; SPD_0247 [Terra 2016]

Protein in Thermotoga maritima: bglT (Q9X108) [Yip 2004]; bglT (Q9X108) (recombinant) [Varrot 2005]; studied in [Yip 2006]
Natural substrates and products in Thermotoga maritima: cellobiose 6-phosphate + H2O -> D-glucose 6-phosphate + D-glucose [Yip 2004]
Substrates and products in Thermotoga maritima: p-nitrophenyl-beta-D-glucopyranoside 6-phosphate + H2O -> p-nitrophenol + D-glucopyranose 6-phosphate [Yip 2004]; p-nitrophenyl 6-phospho-beta-D-thioglucoside + H2O -> p-nitrophenol + 6-phospho-beta-D-thioglucose [Varrot 2005]; p-nitrophenyl-beta-D-glucopyranoside 6-phosphate + H2O -> p-nitrophenol + beta-D-glucopyranose 6-phosphate [Varrot 2005]; 2,4-dinitrophenyl 6-phospho-beta-D-glucoside + H2O -> 2,4-dinitrophenol + D-glucose 6-phosphate [Yip 2006]; 2,5-dinitrophenyl 6-phospho-beta-D-glucoside + H2O -> 2,5-dinitrophenol + D-glucose 6-phosphate [Yip 2006]; 2-nitrophenyl 6-phospho-beta-D-glucoside + H2O -> 2-nitrophenol + D-glucose 6-phosphate [Yip 2006]; 3,4-dinitrophenyl 6-phospho-beta-D-glucoside + H2O -> 3,4-dinitrophenol + D-glucose 6-phosphate [Yip 2006]; 3,5-dichlorophenyl 6-phospho-beta-D-glucoside + H2O -> 3,5-dichlorophenol + D-glucose 6-phosphate [Yip 2006]; 3-nitrophenyl 6-phospho-beta-D-glucoside + H2O -> 3-nitrophenol + D-glucose 6-phosphate [Yip 2006]; 4-chloro-2-nitrophenyl 6-phospho-beta-D-glucoside + H2O -> 4-chloro-2-nitrophenol + D-glucose 6-phosphate [Yip 2006]; 4-cyanophenyl 6-phospho-beta-D-glucoside + H2O -> 4-cyanophenol + D-glucose 6-phosphate [Yip 2006]; 4-nitrophenyl 6-phospho-beta-D-glucoside + H2O -> 4-nitrophenol + D-glucose 6-phosphate [Yip 2006]; 4-tert-butylphenyl 6-phospho-beta-D-glucoside + H2O -> 4-tert-butylphenol + D-glucose 6-phosphate [Yip 2006]
Cofactors in Thermotoga maritima: NAD+ (enzyme is completely inactive in the absence of NAD+. Kd-value is 480 nM) [Yip 2006]
Metals and ions in Thermotoga maritima: Ca2+ (much less effective activator than Mn2+) [Yip 2004]; Mg2+ (much less effective activator than Mn2+) [Yip 2004]; Mn2+ (best activator) [Yip 2004]
Activators (+) in Thermotoga maritima: 2-mercaptoethanol [Yip 2004]; dithiothreitol [Yip 2004]; NAD+ (0.001 mM for highest activity) [Yip 2004]
KM in Thermotoga maritima: 0.041 mM for p-nitrophenyl-beta-D-glucopyranoside 6-phosphate (pH 7.5) [Yip 2004]; 0.041 mM for p-nitrophenyl-beta-D-glucopyranoside 6-phosphate (pH 7.5, 50°C) [Varrot 2005]; 0.206 mM for p-nitrophenyl 6-phospho-beta-D-thioglucoside (pH 7.5, 50°C) [Varrot 2005]; 0.015 mM for 4-chloro-2-nitrophenyl 6-phospho-beta-D-glucoside (pH 7.5, 50°C) [Yip 2006]; 0.0166 mM for 2,5-dinitrophenyl 6-phospho-beta-D-glucoside (pH 7.5, 50°C) [Yip 2006]; 0.0174 mM for 2-nitrophenyl 6-phospho-beta-D-glucoside (pH 7.5, 50°C) [Yip 2006]; 0.0314 mM for 3,4-dinitrophenyl 6-phospho-beta-D-glucoside (pH 7.5, 50°C) [Yip 2006]; 0.0319 mM for 4-cyanophenyl 6-phospho-beta-D-glucoside (pH 7.5, 50°C) [Yip 2006]; 0.0414 mM for 3,5-dichlorophenyl 6-phospho-beta-D-glucoside (pH 7.5, 50°C) [Yip 2006]; 0.0444 mM for 2,4-dinitrophenyl 6-phospho-beta-D-glucoside (pH 7.5, 50°C) [Yip 2006]; 0.0454 mM for 4-cyanophenyl 6-phospho-beta-D-glucoside (pH 7.5, 50°C) [Yip 2006]; 0.048 mM for 4-nitrophenyl 6-phospho-beta-D-glucoside (pH 7.5, 50°C) [Yip 2006]; 0.0583 mM for 4-tert-butylphenyl 6-phospho-beta-D-glucoside (pH 7.5, 50°C) [Yip 2006]; 0.0729 mM for 3-nitrophenyl 6-phospho-beta-D-glucoside (pH 7.5, 50°C) [Yip 2006]
kcat in Thermotoga maritima: 1.9 s-1 for p-nitrophenyl-beta-D-glucopyranoside 6-phosphate (pH 7.5) [Yip 2004]; 1.6 s-1 for p-nitrophenyl 6-phospho-beta-D-thioglucoside (pH 7.5, 50°C) [Varrot 2005]; 1.9 s-1 for p-nitrophenyl-beta-D-glucopyranoside 6-phosphate (pH 7.5, 50°C) [Varrot 2005]; 0.79 s-1 for 4-cyanophenyl 6-phospho-beta-D-glucoside (pH 7.5, 50°C) [Yip 2006]; 0.99 s-1 for 4-nitrophenyl 6-phospho-beta-D-glucoside (pH 7.5, 50°C) [Yip 2006]; 1.01 s-1 for 4-cyanophenyl 6-phospho-beta-D-glucoside (pH 7.5, 50°C) [Yip 2006]; 1.15 s-1 for 3,4-dinitrophenyl 6-phospho-beta-D-glucoside (pH 7.5, 50°C) [Yip 2006]; 1.21 s-1 for 2-nitrophenyl 6-phospho-beta-D-glucoside (pH 7.5, 50°C) [Yip 2006]; 1.21 s-1 for 4-tert-butylphenyl 6-phospho-beta-D-glucoside (pH 7.5, 50°C) [Yip 2006]; 1.69 s-1 for 4-chloro-2-nitrophenyl 6-phospho-beta-D-glucoside (pH 7.5, 50°C) [Yip 2006]; 1.95 s-1 for 2,5-dinitrophenyl 6-phospho-beta-D-glucoside (pH 7.5, 50°C) [Yip 2006]; 2.29 s-1 for 2,4-dinitrophenyl 6-phospho-beta-D-glucoside (pH 7.5, 50°C) [Yip 2006]; 2.33 s-1 for 3,5-dichlorophenyl 6-phospho-beta-D-glucoside (pH 7.5, 50°C) [Yip 2006]; 4.69 s-1 for 3-nitrophenyl 6-phospho-beta-D-glucoside (pH 7.5, 50°C) [Yip 2006]
Crystal structure in Thermotoga maritima: hanging-drop vapor-diffusion method, crystal structure of the native selenomethionine-substituted enzyme (2.85 A resolution) and of the enzyme in complex with NAD+, Mn2+ and glucose 6-phosphate (2.55 A resolution) [Varrot 2005]
Cloning in Thermotoga maritima: expressed in Escherichia coli [Yip 2004]
Names used in Thermotoga maritima: BglT [Varrot 2005]; 6-phospho-beta-glucosidase [Yip 2006]

Protein in Fusobacterium mortiferum: studied in [Thompson 1997]
Substrates and products in Fusobacterium mortiferum: 4-methylumbelliferyl-beta-D-glucopyranoside 6-phosphate + H2O -> 4-methylumbelliferone + D-glucose 6-phosphate [Thompson 1997]; arbutin 6-phosphate + H2O -> hydroquinone + D-glucose 6-phosphate [Thompson 1997]; cellobiose 6-phosphate + H2O -> D-glucose 6-phosphate + D-glucose [Thompson 1997]; esculin 6-phosphate + H2O -> ? [Thompson 1997]; gentiobiose 6-phosphate + H2O -> D-glucose 6-phosphate + D-glucose [Thompson 1997]; laminaribiose 6-phosphate + H2O -> D-glucose 6-phosphate + D-glucose [Thompson 1997]; methyl beta-D-glucoside monophosphate + H2O -> ? [Thompson 1997]; methyl beta-glucoside 6-phosphate + H2O -> ? [Thompson 1997]; p-nitrophenyl-beta-D-glucopyranoside 6-phosphate + H2O -> p-nitrophenol + D-glucopyranose 6-phosphate [Thompson 1997]; salicin 6-phosphate + H2O -> 2-hydroxymethylphenol + D-glucose 6-phosphate [Thompson 1997]; sophorose 6-phosphate + H2O -> D-glucose 6-phosphate + D-glucose [Thompson 1997]
Inhibitors (-) in Fusobacterium mortiferum: D-glucono-delta-lactone [Thompson 1997]
KM in Fusobacterium mortiferum: 0.0092 mM for 4-methylumbelliferyl-beta-D-glucopyranoside 6-phosphate [Thompson 1997]; 0.0291 mM for p-nitrophenyl-beta-D-glucopyranoside 6-phosphate [Thompson 1997]; 0.0875 mM for laminaribiose 6-phosphate [Thompson 1997]; 0.0886 mM for Salicin 6-phosphate [Thompson 1997]; 0.0977 mM for arbutin 6-phosphate [Thompson 1997]; 0.1212 mM for sophorose 6-phosphate [Thompson 1997]; 0.1384 mM for methyl-beta-D-glucoside 6-phosphate [Thompson 1997]; 0.1823 mM for cellobiose 6-phosphate [Thompson 1997]; 0.3355 mM for gentiobiose 6-phosphate [Thompson 1997]
Molecular weight in Fusobacterium mortiferum: 53000 Da (SDS-PAGE) [Thompson 1997]; 53560 Da (MALDI-MS) [Thompson 1997]; 54000 Da (gel filtration chromatography) [Thompson 1997]
pH optimum in Fusobacterium mortiferum: 6.5-7 [Thompson 1997]
Temperature optimum in Fusobacterium mortiferum: 35-40 °C [Thompson 1997]
Storage in Fusobacterium mortiferum: -20°C, 6 months, no significant decline in activity [Thompson 1997]
Purification in Fusobacterium mortiferum: 23 fold [Thompson 1997]

Protein in uncultured organism: L7Y2Z6 (collected from pulp wastewater from a pulp mill in China) [Yang 2013]
Substrates and products in uncultured organism: 4-nitrophenyl beta-D-glucopyranoside 6-phosphate + H2O -> 4-nitrophenol + beta-D-glucopyranose 6-phosphate [Yang 2013]; the enzyme shows no beta-glucosidase activity, EC 3.2.1.21 [Yang 2013]
Metals and ions in uncultured organism: Ca2+ (stabilizes the enzyme activity) [Yang 2013]; Mg2+ (stabilizes the enzyme activity) [Yang 2013]; Mn2+ (stabilizes the enzyme activity) [Yang 2013]
Inhibitors (-) in uncultured organism: Cu2+ [Yang 2013]; Fe2+ [Yang 2013]; Fe3+ [Yang 2013]; Ni2+ [Yang 2013]
KM in uncultured organism: 4.8 mM for 4-nitrophenyl-beta-D-glucopyranoside 6-phosphate (pH 7.0, 37°C) [Yang 2013]
Function in uncultured organism: evolution (the enzyme belongs to the glycosyl hydrolase family 1, GH1) [Yang 2013]; conserved residues S427, Lys435, and Tyr437 act as gatekeepers in a phosphate-binding loop and play important roles in phosphate recognition, homology structure modelling, overview [Yang 2013]
Variants in uncultured organism: E179A (site-directed mutagenesis, inactive mutant) [Yang 2013]; E372A (site-directed mutagenesis, inactive mutant) [Yang 2013]; K435L (site-directed mutagenesis, inactive mutant) [Yang 2013]; S427A (site-directed mutagenesis, the mutant shows slightly decreased activity but substrate affinities compared to the wild-type enzyme) [Yang 2013]; S427C (site-directed mutagenesis, the mutant shows increased activity but substrate affinities compared to the wild-type enzyme) [Yang 2013]; S427D (site-directed mutagenesis, almost inactive mutant) [Yang 2013]; S427E (site-directed mutagenesis, almost inactive mutant) [Yang 2013]; W420A (site-directed mutagenesis, the mutant shows decreased activity compared to the wild-type enzyme) [Yang 2013]; W420F (site-directed mutagenesis, the mutant shows decreased activity compared to the wild-type enzyme) [Yang 2013]; Y311F (site-directed mutagenesis, inactive mutant) [Yang 2013]; Y437F (site-directed mutagenesis, the mutant shows decreased activity compared to the wild-type enzyme) [Yang 2013]
pH optimum in uncultured organism: 7 [Yang 2013]
Temperature optimum in uncultured organism: 37 °C [Yang 2013]
Cloning in uncultured organism: cloned from metagenome, library construction, DNA and amino acid sequence determination and analysis, sequence comparisons, recombinant expression of wild-type and mutant His-tagged enzymes in Escherichia coli strain Rosetta (DE3) [Yang 2013]
Purification in uncultured organism: recombinant wild-type and mutant His-tagged enzymes from Escherichia coli strain Rosetta (DE3) by nickel afinity and anion exchange and again nickel affinity chromatography, followed by ultrafiltration [Yang 2013]
Names used in uncultured organism: Pbgl25-217 [Yang 2013]

Protein in Klebsiella aerogenes: studied in [Anderson 1975, Palmer 1972]
Natural substrates and products in Klebsiella aerogenes: cellobiose 6-phosphate + H2O -> D-glucose 6-phosphate + D-glucose [Anderson 1975, Palmer 1972]
Substrates and products in Klebsiella aerogenes: arbutin 6-phosphate + H2O -> hydroquinone + D-glucose 6-phosphate [Anderson 1975, Palmer 1972]; cellobiitol monophosphate + H2O -> ? [Anderson 1975, Palmer 1972]; gentiobiose 6-phosphate + H2O -> D-glucose 6-phosphate + D-glucose [Anderson 1975, Palmer 1972]; methyl beta-D-glucoside monophosphate + H2O -> ? [Anderson 1975, Palmer 1972]; phenyl beta-D-glucoside 6-phosphate + H2O -> phenol + glucose 6-phosphate [Anderson 1975, Palmer 1972]; salicin 6-phosphate + H2O -> 2-hydroxymethylphenol + D-glucose 6-phosphate [Anderson 1975, Palmer 1972]
KM in Klebsiella aerogenes: 0.23-0.5 mM for Salicin 6-phosphate [Anderson 1975]; 0.23-0.5 mM for arbutin 6-phosphate [Anderson 1975]; 0.23-0.5 mM for phenyl beta-D-glucoside 6-phosphate [Anderson 1975]; 0.23-0.5 mM for cellobiose 6-phosphate [Anderson 1975]; 0.23-0.5 mM for 6-O-(6-O-phosphono-beta-D-glucopyranosyl)-beta-D-glucopyranose [Anderson 1975]; 0.23-0.5 mM for cellobiitol monophosphate [Anderson 1975]; 0.23-0.5 mM for methyl beta-D-glucoside monophosphate [Anderson 1975]; 0.23 mM for cellobiose 6-phosphate [Palmer 1972]; 0.24 mM for gentiobiose 6-phosphate [Palmer 1972]; 0.25 mM for cellobiitol monophosphate [Palmer 1972]; 0.27 mM for methyl beta-D-glucoside phosphate [Palmer 1972]; 0.31 mM for arbutin 6-phosphate [Palmer 1972]; 0.5 mM for Salicin 6-phosphate [Palmer 1972]; 0.5 mM for phenyl beta-D-glucoside 6-phosphate [Palmer 1972]
Specific activity in Klebsiella aerogenes: 0.54 µmol/min/mg [Anderson 1975, Palmer 1972]
Molecular weight in Klebsiella aerogenes: 52000 Da (sucrose density gradient centrifugation) [Anderson 1975, Palmer 1972]
pH optimum in Klebsiella aerogenes: 7-8 (cellobiose 6-phosphate) [Anderson 1975]; 7-8 [Palmer 1972]
Storage in Klebsiella aerogenes: 4°C, 2 months, purified enzyme, 60% loss of activity [Palmer 1972]
Purification in Klebsiella aerogenes: 14 fold [Anderson 1975, Palmer 1972]

Protein in Streptococcus pyogenes: rpoY (Q1JK37) (gene Spy1599) [Stepper 2013]; SPy_1599 (Q99YP9) [Kwan 2016]
Substrates and products in Streptococcus pyogenes: 4-nitrophenyl beta-D-glucopyranoside 6-phosphate + H2O -> 4-nitrophenol + beta-D-glucose 6-phosphate [Stepper 2013]; the enzyme SPy1599 contains a phosphate-binding pocket in the active site and has specific 6-phospho-beta-glucosidase activity. No or very poor activity with 4-nitrophenyl derivatives of galactose, glucose, xylose, galactose 6-phosphate, N-acetyl-D-galactosamine, and N-acetyl-D-glusosamine [Stepper 2013]; 4-nitrophenyl 6-phospho-beta-glucoside + H2O -> 4-nitrophenol + D-glucose 6-phosphate [Kwan 2016]
Inhibitors (-) in Streptococcus pyogenes: no inhibition by cyclohexylammonium or cyclohexylamine salt [Stepper 2013]; 6-phospho-cyclophellitol [Kwan 2016]
Ki in Streptococcus pyogenes: 2.4 mM for 6-phospho-cyclophellitol (at pH 6.0 and 37°C) [Kwan 2016]
KM in Streptococcus pyogenes: Michaelis-Menten kinetics [Stepper 2013]; 0.73 mM for 4-nitrophenyl-beta-D-glucopyranoside 6-phosphate (pH 6.0, 37°C) [Stepper 2013]; 0.73 mM for 4-nitrophenyl 6-phospho-beta-glucoside (at pH 6.0 and 37°C) [Kwan 2016]
kcat in Streptococcus pyogenes: 0.243 s-1 for 4-nitrophenyl-beta-D-glucopyranoside 6-phosphate (pH 6.0, 37°C) [Stepper 2013]; 0.24 s-1 for 4-nitrophenyl 6-phospho-beta-glucoside (at pH 6.0 and 37°C) [Kwan 2016]
kcat/KM in Streptococcus pyogenes: 0.333 mM-1 s-1 for 4-nitrophenyl-beta-D-glucopyranoside 6-phosphate (pH 6.0, 37°C) [Stepper 2013]
Function in Streptococcus pyogenes: evolution (the enzyme belongs to the glycosyl hydrolase family 1, GH1) [Stepper 2013]; structure comparisons, active center and substrate specificity, overview [Stepper 2013]; physiological function (the enzyme SPy1599 is involved in the intracellular degradation of 6-phosphoglycosides, which are likely to originate from import through one of the organism's many phosphoenolpyruvate phosphotransfer systems) [Stepper 2013]
Subunits in Streptococcus pyogenes: the enzyme shows a classical (beta/alpha)8-barrel structure [Stepper 2013]
pH optimum in Streptococcus pyogenes: 6 [Stepper 2013]
Temperature optimum in Streptococcus pyogenes: 37 °C (assay at) [Stepper 2013]
Stability in Streptococcus pyogenes: SPy1599 is subject to degradation during both storage and crystallization experiments [Stepper 2013]
Crystal structure in Streptococcus pyogenes: crystals with C2, P2 twinned, and P2 not twinned structures, hanging-drop vapour diffusion method, mixing equal volumes of 20 mg/ml protein with 0.1 M Bis-Tris propane, pH 7.5, 0.2 M sodium fluoride or sodium bromide, 20% PEG 3350 at 19°C, X-ray diffraction structure determination and analysis at 2.51-2.61 A resolution, three-dimensional structure analysis of the enzyme in a number of crystal forms complicated by unusual crystallographic twinning, the enzyme shows a classical (beta/alpha)8-barrel structure, molecular replacement method [Stepper 2013]; in complex with 6-phospho-cyclophellitol, sitting drop vapor diffusion method, using 20% (w/v) PEG3350, NaBr 0.15 M, Bis-Tris propane 0.1 M, pH 7.5 [Kwan 2016]
Cloning in Streptococcus pyogenes: gene Spy1599, sequence comparisons, expression of His6-tagged enzyme in Escherichia coli strain BL21(DE3) [Stepper 2013]; expressed in Escherichia coli BL21(DE3) cells [Kwan 2016]
Purification in Streptococcus pyogenes: recombinant His6-tagged enzyme from Escherichia coli strain BL21(DE3) by nickel affinity chromatography, ultrafiltration, and gel filtration [Stepper 2013]; HisTrap column chromatography [Kwan 2016]
Names used in Streptococcus pyogenes: SPy1599 [Stepper 2013, Kwan 2016]

References:
[Schnetz 1987] Schnetz, K.; Toloczyki, C.; Rak, B. beta-Glucoside (bgl) operon of Escherichia coli K-12: nucleotide sequence, genetic organization, and possible evolutionary relationship to regulatory components of two Bacillus subtilis genes (1987), J. Bacteriol., 169, 2579-2590.
[Anderson 1975] Anderson, R.L.; Palmer, R.E. Phosphocellobiase (1975), Methods Enzymol., 42 C, 494-497.
[Wilson 1974] Wilson, G.; Fox, C.F. The beta-glucoside system of Escherichia coli. IV. Purification and properties of phospho-beta-glucosidases A and B (1974), J. Biol. Chem., 249, 5586-5598.
[Palmer 1972] Palmer, R.E.; Anderson, R.L. Cellobiose metabolism in Aerobacter aerogenes. 3. Cleavage of cellobiose monophosphate by a phospho-beta-glucosidase (1972), J. Biol. Chem., 247, 3420-3423.
[Prasad 1973] Prasad, I.; Young, B.; Schaefler, S. Genetic determination of the constitutive biosynthesis of phospho-beta-glucosidase A in Escherichia coli K-12 (1973), J. Bacteriol., 114, 909-915.
[Thompson 1997] Thompson, J.; Robrish, S.A.; Bouma, C.L.; Freedberg, D.I.; Folk, J.E. Phospho-beta-glucosidase from Fusobacterium mortiferum: Purification, clonig, and inactivation by 6-phosphoglucono-sigma-lactone (1997), J. Bacteriol., 179, 1636-1645.
[Thompson 1999] Thompson, J.; Ruvinov, S.B.; Freedberg, D.I.; Hall, B.G. Cellobiose-6-phosphate hydrolase (CelF) of Escherichia coli: Characterization and Assignment to the unsual family 4 of glycosylhydrolases (1999), J. Bacteriol., 181, 7339-7345.
[Yip 2004] Yip, V.L.Y.; Varrot, A.; Davies, G.J.; Rajan, S.S.; Yang, X.; Thompson, J.; Anderson, W.F.; Withers, S.G. An unusual mechanism of glycoside hydrolysis involving redox and elimination steps by a family 4 beta-glycosidase from Thermotoga maritima (2004), J. Am. Chem. Soc., 126, 8354-8355.
[Varrot 2005] Varrot, A.; Yip, V.L.; Li, Y.; Rajan, S.S.; Yang, X.; Anderson, W.F.; Thompson, J.; Withers, S.G.; Davies, G.J. NAD+ and Metal-ion Dependent Hydrolysis by Family 4 Glycosidases: Structural Insight into Specificity for Phospho-b-D-glucosides (2005), J. Mol. Biol., 346, 423-435.
[Yip 2006] Yip, V.L.; Withers, S.G. Mechanistic analysis of the unusual redox-elimination sequence employed by Thermotoga maritima BglT: a 6-phospho-beta-glucosidase from glycoside hydrolase family 4 (2006), Biochemistry, 45, 571-580.
[Stepper 2013] Stepper, J.; Dabin, J.; Eklof, J.M.; Thongpoo, P.; Kongsaeree, P.; Taylor, E.J.; Turkenburg, J.P.; Brumer, H.; Davies, G.J. Structure and activity of the Streptococcus pyogenes family GH1 6-phospho-beta-glucosidase SPy1599 (2013), Acta Crystallogr. Sect. D, 69, 16-23.
[Yang 2013] Yang, C.; Niu, Y.; Li, C.; Zhu, D.; Wang, W.; Liu, X.; Cheng, B.; Ma, C.; Xu, P. Characterization of a novel metagenome-derived 6-phospho-beta-glucosidase from black liquor sediment (2013), Appl. Environ. Microbiol., 79, 2121-2127.
[Yu 2013] Yu, W.L.; Jiang, Y.L.; Pikis, A.; Cheng, W.; Bai, X.H.; Ren, Y.M.; Thompson, J.; Zhou, C.Z.; Chen, Y. Structural insights into the substrate specificity of a 6-phospho-beta-glucosidase BglA-2 from Streptococcus pneumoniae TIGR4 (2013), J. Biol. Chem., 288, 14949-14958.
[Kwan 2016] Kwan, D.H.; Jin, Y.; Jiang, J.; Chen, H.M.; Koetzler, M.P.; Overkleeft, H.S.; Davies, G.J.; Withers, S.G. Chemoenzymatic synthesis of 6-phospho-cyclophellitol as a novel probe of 6-phospho-beta-glucosidases (2016), FEBS Lett., 590, 461-468 .
[Terra 2016] Terra, V.S.; Zhi, X.; Kahya, H.F.; Andrew, P.W.; Yesilkaya, H. Pneumococcal 6-phospho-beta-glucosidase (BglA3) is involved in virulence and nutrient metabolism (2016), Infect. Immun., 84, 286-292 .
[Zangoui 2015] Zangoui, P.; Vashishtha, K.; Mahadevan, S. Evolution of aromatic beta-glucoside utilization by successive mutational steps in Escherichia coli (2015), J. Bacteriol., 197, 710-716 .